physostigmine salicylate
Rattus norvegicus, Comparative Toxicogenomics Database, MeSH C026718

Effects on cell and tissue processes:
- physostigmine salicylate results in increased evoked excitatory postsynaptic potential, in CA1 Region, Hippocampal, Pyramidal Cells (PMID 34536444)
- physostigmine salicylate results in increased positive regulation of neuronal action potential, in Embryo, Mammalian, Hippocampus, Neurons, Cells, Cultured (PMID 34536444)
- physostigmine salicylate results in decreased trans-synaptic signaling, in Embryo, Mammalian, Hippocampus, Neurons, Cells, Cultured (PMID 34536444)
